(GlcNAc)2 (Kdo)1 (L6TalNAc)1 (LFucNAc)1 (*)2
KEGG glycan G12643

## Properties
- Composition: (GlcNAc)2 (Kdo)1 (L6TalNAc)1 (LFucNAc)1 (*)2

## Comment
- L6TalNAc:2-actamido-2,6-dideoxy-L-talose

## References
- Gorshkova RP et al. Structure of the capsular polysaccharide from Alteromonas nigrifaciens IAM 13010T containing 2-acetamido-2,6-dideoxy-L-talose and 3-deoxy-D-manno-octulosonic acid. Carbohydr Res 299:69-76 (1997) PMID:9129296
